MNXR114406: reaction in the MetaNetX namespace

Reaction: monodechloroaminopyrrolnitrin + CO2 + 2 H2O = 7-chloro-L-tryptophan + O2
Not balanced or not checked.
Compounds:
- monodechloroaminopyrrolnitrin (MNXM12280; chebi:85785), C10H9ClN2, charge 0, SMILES NC1=C(C2=CNC=C2)C=CC=C1Cl
- CO2 (MNXM13; chebi:16526), CO2, charge 0, SMILES O=C=O
- H2O (WATER; mnx:WATER), H2O, charge 0, SMILES [H]O[H]
- 7-chloro-L-tryptophan (MNXM2206; chebi:58713), C11H11ClN2O2, charge 0, SMILES [NH3+][C@@H](CC1=CNC2=C1C=CC=C2Cl)C(=O)[O-]
- O2 (MNXM735438; chebi:15379), O2, charge 0, SMILES O=O

The same reaction in each source database:
- KEGG R11105: 7-Chloro-L-tryptophan + Oxygen <=> Monodechloroaminopyrrolnitrin + CO2 + 2 H2O
